Organism: Saccharomyces cerevisiae S288C
Source: CYC2008 curated catalogue

Subunits:
PMT1
PMT2

Method: Affinity Capture-Western
References: PMID 12551906

Complex: Protein O-mannosyltransferase(Pmt1p/Pmt2p)